NEO1 (SGD:S000001310)
GO-CAM causal activity model. Organism: Saccharomyces cerevisiae S288C.

Annotated activities:
- NEO1 has ATPase-coupled intramembrane lipid carrier activity [PMID 12221123]
- NEO1 acts in phospholipid translocation (occurs in plasma membrane) [PMID 27235400]
- NEO1 acts in retrograde vesicle-mediated transport, Golgi to endoplasmic reticulum [PMID 12960419]
- NEO1 acts in vacuole organization [PMID 15314152]
- NEO1 acts in endocytosis [PMID 15314152]
Other statements:
- NEO1 (located in Golgi apparatus) [PMID 15314152]
- NEO1 (located in Golgi membrane) [PMID 12960419]
- NEO1 (located in endosome) [PMID 15314152]
- NEO1 (located in late endosome) [PMID 30981741]
- NEO1 (located in trans-Golgi network) [PMID 30981741]